Target: TAC3
Organism: Homo sapiens
Identifier: Q9UHF0
Protein name: Tachykinin-3

Regulation collected from pathway and interaction resources:
1. ESR1 (Estrogen receptor) induces transcription of TAC3 [ExTRI, GEREDB, RegNetwork, TRED, TRRUST, DoRothEA confidence A; PMID 14592957, 15123623, 24914937]
2. GATA1 (Erythroid transcription factor) induces transcription of TAC3 [ExTRI, NTNU.Curated; PMID 15123623]
3. REST (RE1-silencing transcription factor) represses transcription of TAC3 [ExTRI, NTNU.Curated, TRRUST, DoRothEA confidence D; PMID 19539370]
4. Binding partners, no direction known: CCDC90B [HPRD, SPIKE; PMID 16169070]; ELP1 [HPRD, InnateDB, SPIKE; PMID 16169070]; FEZ1 [HPRD, SPIKE; PMID 16169070]; GPRASP1 [HINT, HPRD, InnateDB, SPIKE; PMID 15452121, 16169070]; PTN [HPRD, SPIKE; PMID 16169070, 16713569]; UBR1 [HPRD, SPIKE; PMID 16169070]

Intercellular roles and location: extracellular, intracellular, ligand, secreted